A microbial biodegradation pathway
Carbon Tetrachloride Pathway Map (Anaerobic)
Carbon tetrachloride (CCl4) is a toxic, carcinogenic compound which is used as a general solvent in industrial degreasing operations. It is also used as grain fumigant and a chemical intermediate in the production of refrigerants. Carbon tetrachloride is a widespread environmental pollutant due to improper disposal.
Carbon tetrachloride can be degraded under anaerobic conditions via three different pathways. No enzyme is involved in these pathways; rather, reactions are catalyzed by cofactors present in microorganisms. The left-most pathway is a sequential two-electron reduction process. Carbon tetrachloride is degraded to chloroform, dichoromethane, chloromethane and ultimately methane by hydrogenolytic dechlorinations. Many anaerobic bacteria can catalyze the first two reactions of this pathway using the cofactors heme, factor F430, and corrinoids, such as aquocobalamin and methylcobalamin.
These corrinoids can also convert CCl4 to carbon monoxide (Krone et al., 1991). This is part of the middle pathway, a simple two-electron reduction process in which chloroform is only a minor product. Carbon tetrachloride, in the right-most pathway, can be degraded via sulfur and oxygen substitution in one-electron reduction reactions.
Chang-Ho Lee and colleagues (1999) report that iron-limited cultures of Pseudomonas stutzeri strain KC can transform CCl4 to CO2 and non-volatile products using the catalyst pyridine-2,6-bis(thiocarboxylate) via the latter two pathways.
Carbon Tetrachloride                Carbon Tetrachloride           Carbon Tetrachloride
Pseudomonas stutzeri KC                        |                              |
Methanosarcina barkeri                         |                              |
Desulfobacterium autotrophicum                 |                              |
Moorella thermoacetica                         |                              |
Methanobacterium thermoautotrophicum  +--------+--------+               +-----+-----+
Organisms known to start this pathway: Acetobacterium woodii; Clostridium thermoaceticum; Desulfobacterium autotrophicum; Methanobacterium thermoautotrophicum; Methanosarcina barkeri; Pseudomonas stutzeri KC.

Reactions in order from the starting compound:
1. Carbon Tetrachloride (ClC(Cl)(Cl)Cl) + 2e- + 2H+ => Chloroform (ClC(Cl)Cl) + HCl; catalysed by carbon tetrachloride reductive dehalogenase (EC 1.97.1.-); rule bt0029: organoHalide to RH; reference: Lee CH, Lewis TA, Paszczynski A, Crawford RL. Biochem Biophys Res Commun (1999) 261(3): 562-6.
2. Carbon Tetrachloride (ClC(Cl)(Cl)Cl) + 2e- + H2O => Carbon Monoxide ([C-]#[O+]) + 2H+ + 4Cl-; catalysed by no enzyme named; reference: Krone UE, Thauer RK, Hogenkamp HP, Steinbach K. Biochemistry (1991) 30(10): 2713-9.
3. Carbon Tetrachloride (ClC(Cl)(Cl)Cl) + 2e- + 2H2O => Formate ([O-]C=O) + 2H+ + 4Cl-; catalysed by no enzyme named; reference: Lee CH, Lewis TA, Paszczynski A, Crawford RL. Biochem Biophys Res Commun (1999) 261(3): 562-6.
4. Carbon Tetrachloride (ClC(Cl)(Cl)Cl) + e- + RS- + 2H2O => Carbon Dioxide (O=C=O) + .R + 2Cl- + 2HCl + H2S; catalysed by no enzyme named; via [Thiophosgene]; reference: Lee CH, Lewis TA, Paszczynski A, Crawford RL. Biochem Biophys Res Commun (1999) 261(3): 562-6.
5. Carbon Tetrachloride (ClC(Cl)(Cl)Cl) + e- + 1/2O2 + H2O => Carbon Dioxide (O=C=O) + 2Cl- + 2HCl; catalysed by no enzyme named; via [Phosgene]; reference: Lee CH, Lewis TA, Paszczynski A, Crawford RL. Biochem Biophys Res Commun (1999) 261(3): 562-6.
6. Chloroform (ClC(Cl)Cl) + 2e- + H+ => Dichloromethane (ClCCl) + HCl; catalysed by chloroform reductive dehalogenase (EC 1.97.1.-); rule bt0029: organoHalide to RH; reference: Lee CH, Lewis TA, Paszczynski A, Crawford RL. Biochem Biophys Res Commun (1999) 261(3): 562-6.
7. Dichloromethane (ClCCl) + 2e- + 2H+ => Methyl chloride (CCl) + HCl; catalysed by dichloromethane reductive dehalogenase (EC 1.97.1.-); rule bt0029: organoHalide to RH; reference: Lee CH, Lewis TA, Paszczynski A, Crawford RL. Biochem Biophys Res Commun (1999) 261(3): 562-6.
8. Methyl chloride (CCl) + 2e- + 2H+ => Methane (C) + HCl; catalysed by methyl chloride reductive dehalogenase (EC 1.97.1.-); rule bt0029: organoHalide to RH; reference: Lee CH, Lewis TA, Paszczynski A, Crawford RL. Biochem Biophys Res Commun (1999) 261(3): 562-6.

Text map:
           |                           |                 |               |           |
           |                           v B2              v B3         C1 v           v C2
           | carbon tetrachloride      |                 |               |           |
           | reductive dehalogenase    |                 |               |           |
           |                           v                 v               v           v
           v                         Carbon           Formate     [Thiophosgene] [Phosgene]
       Chloroform                   monoxide             |               |           |
           |                           |                 |               |           |
           |                           |                 |               |           |
           | chloroform                |                 |               +----+ +----+
           | reductive dehalogenase    |                 |                    | |
           |                           v                 v                    | |
           v                         to the            to the                 v v
    Dichloromethane                Thiocynate       C1 Metabolic             Carbon
           |                        Pathway        Cycle Pathway            dioxide
           |
           | dichloromethane
           | reductive dehalogenase
           |
           v
    Methyl chloride
           |
           |
           | methyl chloride
           | reductive dehalogenase
           |
           v
        Methane
           |
           |
           |
           |
           |
           v
         to the
   C1 Metabolic Cycle
         pathway

Pathway: Carbon Tetrachloride (anaerobic) (EAWAG-BBD).